Organism: Homo sapiens

Regulation collected from pathway and interaction resources:
- PRKACA (cAMP-dependent protein kinase catalytic subunit alpha) acts on [this gene product] [HPRD, PhosphoPoint; PMID 2833520]
- ACSS2 (Acetyl-coenzyme A synthetase, cytoplasmic) induces transcription of [this gene product] [SIGNOR; PMID 28552616]
- TFAP2A (Transcription factor AP-2-alpha) induces transcription of [this gene product] [RegNetwork, TRED, TRRUST, DoRothEA confidence A; PMID 15526106]
- TFEB (Transcription factor EB) induces transcription of [this gene product] [SIGNOR; PMID 28552616]
- Binding partners, no direction known: CES1 [HPRD, SPIKE; PMID 10562416, 16189514]; [this gene product] [DIP, HINT, HPRD; PMID 18268347, 8377186, 8599764, 8505339]

Intercellular roles and location: ecm, extracellular, intracellular

Target: GUSB
Identifier: P08236
Protein name: Beta-glucuronidase